# appb
Organism: Danio rerio

Receptors in cell-cell communication lists:
cd74a: listed by CellChatDB, ConnectomeDB2025; APP signalling; cell-cell contact; inferred from the human pair; PMID 19849849, 39351084
adra2a (Alpha-2A adrenergic receptor): listed by ConnectomeDB2025; inferred from the human pair; PMID 28646018
aplp1: listed by ConnectomeDB2025; inferred from the human pair; PMID 19126676
aplp2: listed by ConnectomeDB2025; inferred from the human pair; PMID 19126676
bcam: listed by ConnectomeDB2025; inferred from the human pair; PMID 8751438
cd74b: listed by CellChatDB; APP signalling; cell-cell contact; PMID 19849849
cntn3a.2: listed by ConnectomeDB2025; inferred from the human pair; PMID 31318883, 34958801
cntn4: listed by ConnectomeDB2025; PMID 31318883, 34958801
cntn5 (Contactin-5): listed by ConnectomeDB2025; PMID 34958801
dcc: listed by ConnectomeDB2025; inferred from the human pair; PMID 22782894
gpc1b: listed by ConnectomeDB2025; inferred from the human pair; PMID 15084524
lrp10: listed by ConnectomeDB2025; inferred from the human pair; PMID 22734645
lrp1ab: listed by ConnectomeDB2025; inferred from the human pair; PMID 12212791, 7543026
lrp2a: listed by ConnectomeDB2025; inferred from the human pair; PMID 20637285
lrp4: listed by ConnectomeDB2025; inferred from the human pair; PMID 23986861
lrp6: listed by ConnectomeDB2025; inferred from the human pair; PMID 30232325
notch1b: listed by ConnectomeDB2025; inferred from the human pair; PMID 16118793
notch2: listed by ConnectomeDB2025; inferred from the human pair; PMID 16118793
rpsa (Small ribosomal subunit protein uS2): listed by ConnectomeDB2025; inferred from the human pair; PMID 24990253
si:ch211-137j23.9: listed by ConnectomeDB2025; inferred from the human pair; PMID 11160457
trpc6a: listed by ConnectomeDB2025; inferred from the human pair; PMID 26581893